C1b-C1c:*-C1b:C1a+C5a-C1a+C5a
KEGG reaction class RC01702 (atom-type changes at the reaction centre, the different atoms and the matched atoms)

## Substrate-product pairs
Propanoyl-CoA / 3alpha,7alpha-Dihydroxy-5beta-cholestanoyl-CoA

## Reactions
Propanoyl-CoA + Chenodeoxycholoyl-CoA <=> CoA + 3alpha,7alpha-Dihydroxy-5beta-cholestanoyl-CoA (R04546)

## Orthologs
acetyl-CoA acyltransferase [EC:2.3.1.16] (K00632)
acetyl-CoA acyltransferase 2 [EC:2.3.1.16] (K07508)
acetyl-CoA acyltransferase [EC:2.3.1.16] (K07509)
acetyl-CoA acyltransferase 1 [EC:2.3.1.16] (K07513)
